MNXR199404: reaction in the MetaNetX namespace

Reaction: diphosphate + an [HPr]-L-serine = an [HPr]-O-phospho-L-serine + H(+) + phosphate
Mass and charge balanced.
Compounds:
- diphosphate (MNXM11; chebi:33019), HO7P2, charge -3, SMILES [H]OP(=O)([O-])OP(=O)([O-])[O-]
- an [HPr]-L-serine (MNXM1563176; metacycM:an-HPr-L-serine), C3H5NO2*2, charge 0, SMILES [*]N[C@@H](CO)C([*])=O
- an [HPr]-O-phospho-L-serine (MNXM1562901; metacycM:HPR-PHOSPHOSERINES), C3H4NO5P*2, charge -2, SMILES [*]N[C@@H](COP(=O)([O-])[O-])C([*])=O
- H(+) (MNXM1; mnx:PROTON), H, charge 1, SMILES [H+]
- phosphate (MNXM9; chebi:43474), HO4P, charge -2, SMILES [H]OP(=O)([O-])[O-]
EC numbers: 2.7.4

The same reaction in each source database:
- MetaCyc RXN-22581: an [HPr]-O-phospho-L-serine + phosphate + H+ <=> an [HPr]-L-serine + diphosphate
